Transfer of a formyl group: reactions of human microbiome metabolites

Source: MiMeDB, the Microbial Metabolites Database

Reactions (main precursor => main product)
5'-Phosphoribosyl-N-formylglycineamide => N10-Formyl-THF; enzyme: Formate-dependent phosphoribosylglycinamide formyltransferase; found in 1 microbe, among them Escherichia coli; source PathBank
Tetrahydrofolic acid => N10-Formyl-THF; enzyme: Methionyl-tRNA formyltransferase; found in 1 microbe, among them Escherichia coli; source PathBank
Tetrahydrofolic acid => Glycineamideribotide; enzyme: Formate-dependent phosphoribosylglycinamide formyltransferase; found in 1 microbe, among them Escherichia coli; source PathBank
Formic acid => 5'-Phosphoribosyl-N-formylglycineamide; enzyme: Formate-dependent phosphoribosylglycinamide formyltransferase; found in 1 microbe, among them Escherichia coli; source PathBank
N1-(5-phospho-β-D-ribosyl)glycinamide => 5'-Phosphoribosyl-N-formylglycineamide; enzyme: Phosphoribosylglycinamide formyltransferase; found in 1 microbe, among them Escherichia coli; source PathBank
N10-Formyl-THF => 5'-Phosphoribosyl-N-formylglycineamide; enzyme: Phosphoribosylglycinamide formyltransferase; found in 1 microbe; source PathBank
(6S)-10-formyltetrahydrofolic acid => (6S)-5,6,7,8-tetrahydrofolic acid; enzyme: Methionyl-tRNA formyltransferase; found in 686 microbes, among them Listeria welshimeri, Arthrobacter sp. FB24, Burkholderia cenocepacia, Aeromonas hydrophila, Shewanella sp. ANA-3, Magnetococcus marinus, Acidothermus cellulolyticus, Mycobacterium ulcerans, Clostridium novyi, Francisella tularensis, Mycobacterium avium, Mycobacterium smegmatis, Bacillus thuringiensis, Campylobacter fetus, Bifidobacterium adolescentis, Escherichia coli, Pelobacter carbinolicus, Paracoccus denitrificans, Chlorobium phaeobacteroides, Yersinia enterocolitica, Mycobacterium bovis, Neisseria meningitidis, Borrelia turicatae, Arthrobacter aurescens, Shewanella sp. W3-18-1, Shewanella amazonensis, Nocardioides sp. JS614, Psychromonas ingrahamii, Mycobacterium vanbaalenii, Acidovorax citrulli, Marinobacter nauticus, Mycobacterium sp. KMS, bacilliformis, Desulfovibrio vulgaris, Polaromonas naphthalenivorans, Campylobacter jejuni, Acidovorax sp. JS42, Verminephrobacter eiseniae, Halorhodospira halophila, Prochlorococcus marinus, Streptococcus pyogenes, Lactococcus lactis, Methylibium petroleiphilum, Streptococcus salivarius, Shewanella baltica, Clostridium thermocellum, Acinetobacter baumannii, Actinobacillus pleuropneumoniae, Burkholderia pseudomallei, Rhodobacter sphaeroides, Mycobacterium sp. JLS, Shewanella loihica, Saccharopolyspora erythraea, Herminiimonas arsenicoxydans, thermodenitrificans, Desulfotomaculum reducens, Burkholderia vietnamiensis, Corynebacterium glutamicum, Chlorobium phaeovibrioides, Aeromonas salmonicida, Polynucleobacter necessarius, Mycobacterium gilvum, Yersinia pestis, Stutzerimonas stutzeri, Streptococcus suis, Enterobacter sp. 638, Salinispora tropica, Caldicellulosiruptor saccharolyticus, mendocina, Shewanella putrefaciens, Bradyrhizobium sp. ORS278, Orientia tsutsugamushi, Clavibacter michiganensis, Pelotomaculum thermopropionicum, Bradyrhizobium sp. BTAi1, Dichelobacter nodosus, Vibrio cholerae, Flavobacterium johnsoniae, Dehalococcoides sp. BAV1, Acidiphilium cryptum, Geobacter uraniireducens, Synechococcus sp. WH 7803, Synechococcus sp. RCC307, Legionella pneumophila, Thermotoga petrophila, Staphylococcus aureus, Mycobacterium tuberculosis, Haemophilus influenzae, Roseiflexus sp. RS-1, Sphingomonas wittichii, Brucella ovis, Pseudomonas putida, Flavobacterium psychrophilum, Bacteroides vulgatus, Parabacteroides distasonis, Thermosipho melanesiensis, beijerinckii, Nitratiruptor sp. SB155-2, Sulfurovum sp. NBC37-1, Janthinobacterium sp. Marseille, Klebsiella pneumoniae, Alkaliphilus metalliredigens, Sinorhizobium medicae, Pseudomonas aeruginosa, Actinobacillus succinogenes, Kineococcus radiotolerans, Ochrobactrum anthropi, pseudotuberculosis, Bacillus cytotoxicus, Campylobacter curvus, Fervidobacterium nodosum, Parvibaculum lavamentivorans, Campylobacter hominis, Cronobacter sakazakii, Vibrio campbellii, Roseiflexus castenholzii, amyloliquefaciens, Streptococcus gordonii, Rickettsia massiliae, Thermotoga lettingae, Bacillus pumilus, Shewanella sediminis, Serratia proteamaculans, Shewanella pealeana, Frankia sp. EAN1pec, Dinoroseobacter shibae, Salinispora arenicola, Alkaliphilus oremlandii, Burkholderia multivorans, Herpetosiphon aurantiacus, Delftia acidovorans, Sorangium cellulosum, Gluconacetobacter diazotrophicus, Bordetella petrii, Bartonella tribocorum, burnetii, Brucella canis, Salmonella enterica, Bacillus weihenstephanensis, Chloroflexus aurantiacus, Renibacterium salmoninarum, Brucella suis, Chlamydia trachomatis, Rickettsia rickettsii, Microcystis aeruginosa; source RHEA